Cyprodinil: biotransformation pathway (enviPath, EAWAG-SOIL)

Degradation of cyprodinil in soil mainly occurs by biological process. Degradation involves hydroxylation of the phenyl or the pyrimidyl ring of cyprodinil to give major CGA 275535 (meta-phenol derivative, max. 20 % after 14 d) and minor (detected in traces) CGA 304075 (para-phenol derivative) and CGA 304076 (hydroxy-pyrimidyl derivative), and cleavage of the anilino- pyrimidyl bridge of cyprodinil and its hydroxy-phenyl derivatives to give major CGA 249287 (amino-pyrimidine, max. 6.5 - 14.3 % after 30 - 363 d) and then minor CGA 321915 (hydroxy-pyrimidine, < 5.1 %). A dimer of CGA 321915 and phenol have been also detected in traces. The phenyl ring and the pyrimidyl ring are poorly mineralized : 5.6 - 14.2 % after 91/92 d and 0.3 - 10.8 % after 90/112 d, respectively. The corresponding figures for bound residues are 36.8 - 61.2 % and 10.6 - 68.3 %. Splitting unextractable RA into humic substances releases only small amounts of cyprodinil and of its main metabolites. A published plant uptake study confirms the low bioavailability of bound residues of cyprodinil. Further analysis of bound residue involving silylation, SEC and 13C-NMR spectroscopy suggest cleavage of cyprodinil molecules before covalent binding of cyprodinil residues to humic acids whereas sequestration in humin of either unchanged or slightly modified molecules of cyprodinil at high dose or cleavage products at normal dose could be a significant process.